Nogales2020 - Genome-scale metabolic network of Pseudomonas putida (iJN1462) (BioModels BIOMD0000001093): Polyketide sugar unit biosynthesis
Organism: Pseudomonas putida
4 reactions and 6 genes.
The model assigns no subsystems; reactions are grouped by the KEGG pathway of their KEGG reaction, so a group may be only a fragment of its pathway.

reaction | equation | compartment | EC | gene rule | PMID
Glucose-1-phosphate thymidylyltransferase | DTTP + D-Glucose 1-phosphate + H+ -> DTDPglucose + Diphosphate | cytosol | 2.7.7.24 | rfbA | -
DTDPglucose 4,6-dehydratase | DTDPglucose -> DTDP-4-dehydro-6-deoxy-D-glucose + H2O | cytosol | 4.2.1.46 | rffG | -
DTDP-4-dehydrorhamnose 3,5-epimerase | DTDP-4-dehydro-6-deoxy-D-glucose -> DTDP-4-dehydro-6-deoxy-L-mannose | cytosol | 5.1.3.13 | rmlC or rfbC | -
DTDP-4-dehydrorhamnose reductase | DTDP-4-dehydro-6-deoxy-L-mannose + H+ + NADPH -> DTDP-L-rhamnose + NADP+ | cytosol | 1.1.1.133 | rfbD or PP_0500 | -